EC 1.8.3.5: prenylcysteine oxidase (BRENDA)
Synonyms: EC 4.4.1.18, farnesylcysteine lyase, FC lyase, FCLY, flavin adenine dinucleotide (FAD)-dependent thioether oxidase, PCL, PCL1, PCLY, prenylcysteine lyase, prenylcysteine oxidase1
MetaCyc pathways: farnesylcysteine salvage pathway

Beigneux, A.; Withycombe, S.K.; Digits, J.A.; Tschantz, W.R.; Weinbaum, C.A.; Griffey, S.M.; Bergo, M.; Casey, P.J.; Young, S.G. Prenylcysteine lyase deficiency in mice results in the accumulation of farnesylcysteine and geranylgeranylcysteine in brain and liver (2002), J. Biol. Chem., 277, 38358-38363.
Organisms: Mus musculus
Protein: Pcyox1 (Q9CQF9) (mouse, wild type and knockout mutants)
Natural substrates and products: S-prenyl-L-cysteine + O2 + H2O -> prenal + L-cysteine + H2O2 (physiologic role in cleaving prenylcysteines in mammals, cleaves the thioether bond of prenylcysteines to yield free cysteine and the aldehyde of the isoprenoid lipid)
Substrates and products: farnesyl-L-cysteine + O2 + H2O -> farnesal + L-cysteine + H2O2; geranylgeranyl-L-cysteine + O2 + H2O -> geranylgeranal + L-cysteine + H2O2; S-prenyl-L-cysteine + O2 + H2O -> prenal + L-cysteine + H2O2
Source tissue: brain; heart; kidney; liver
pH optimum: 7.7 (assay at)
Temperature optimum: 37 °C (assay at)

Digits, J.A.; Pyun, H.J.; Coates, R.M.; Casey, P.J. Stereospecificity and kinetic mechanism of human prenylcysteine lyase, an unusual thioether oxidase (2002), J. Biol. Chem., 277, 41086-41093.
Organisms: Homo sapiens
Natural substrates and products: S-prenyl-L-cysteine + O2 + H2O -> prenal + L-cysteine + H2O2 (kinetic mechanism, enzyme transfers the pro-S hydride of the farnesylcysteine to FAD)
Substrates and products: farnesyl-L-cysteine + O2 + H2O -> farnesal + L-cysteine + H2O2; S-prenyl-L-cysteine + O2 + H2O -> prenal + L-cysteine + H2O2
Cofactors: FAD
Inhibitors (-): farnesal (non-competitive versus farnesyl-L-cysteine); farnesol (non-competitive versus farnesyl-L-cysteine)
KM: 0.003 mM for farnesyl-L-cysteine; 0.05 mM for O2 (Km below)
kcat: 0.000133 s-1 for farnesyl-L-cysteine
pH optimum: 7.4-7.7 (assay at, depending on type of assay)
Temperature optimum: 25 °C (assay at)

Wouters, M.M.; Neefs, J.M.; Kerchove dExaerde, A.; Vanderwinden, J.M.; Smans, K.A. Downregulation of two novel genes in Sl/Sld and W(LacZ)/Wv mouse jejunum (2006), Biochem. Biophys. Res. Commun., 346, 491-500.
Organisms: Mus musculus
Protein: Pcyox1 (Q99JK4)
Substrates and products: farnesyl-L-cysteine + O2 + H2O -> farnesal + L-cysteine + H2O2; geranylgeranyl-L-cysteine + O2 + H2O -> geranylgeranal + L-cysteine + H2O2; S-prenyl-L-cysteine + O2 + H2O -> prenal + L-cysteine + H2O2
Source tissue: jejunum
Names used: prenylcysteine oxidase1

Lu, J.Y.; Hofmann, S.L. Thematic review series: lipid posttranslational modifications. Lysosomal metabolism of lipid-modified proteins (2006), J. Lipid Res., 47, 1352-1357.
Organisms: Bos taurus
Substrates and products: farnesyl-L-cysteine + O2 + H2O -> farnesal + L-cysteine + H2O2; geranylgeranyl-L-cysteine + O2 + H2O -> geranylgeranal + L-cysteine + H2O2; S-prenyl-L-cysteine + O2 + H2O -> prenal + L-cysteine + H2O2
Activators (+): FAD
KM: 0.00069 mM for farnesylcysteine; 0.00084 mM for geranylgeranylcysteine
Localisation: membrane
Source tissue: brain
Molecular weight: 63000 Da (SDS-PAGE)
Purification: column chromatography
Names used: flavin adenine dinucleotide (FAD)-dependent thioether oxidase; PCL; prenylcysteine lyase

Banfi, C.; Brioschi, M.; Barcella, S.; Wait, R.; Begum, S.; Galli, S.; Rizzi, A.; Tremoli, E. Proteomic analysis of human low-density lipoprotein reveals the presence of prenylcysteine lyase, a hydrogen peroxide-generating enzyme (2009), Proteomics, 9, 1344-1352.
Organisms: Homo sapiens
Protein: PCYOX1 (Q9UHG3)
Substrates and products: farnesyl-L-cysteine + O2 + H2O -> farnesal + L-cysteine + H2O2
Cofactors: FAD
Inhibitors (-): farnesol (dead-end inhibitor)
Function: metabolism (liquid-phase IEF is used to resolve LDL proteins into well-defined fractions on the basis of pI. Besides known LDL-associated proteins, the presence of proteins not previously described to reside in LDL, including prenylcysteine lyase (PCL1) is shown. The finding that an enzyme associated with atherogenic lipoproteins can itself generate an oxidant suggests that PCL1 may play a significant role in atherogenesis)
Source tissue: blood plasma (VLDL contains a greater protein content of PCL1 than LDL or HDL)
Molecular weight: 55300 Da (mass spectroscopy)
Temperature optimum: 23 °C (assay at)
Names used: PCL1; prenylcysteine lyase

Huizinga, D.H.; Denton, R.; Koehler, K.G.; Tomasello, A.; Wood, L.; Sen, S.E.; Crowell, D.N. Farnesylcysteine lyase is involved in negative regulation of abscisic acid signaling in Arabidopsis (2010), Mol. Plant, 3, 143-155.
Organisms: Arabidopsis thaliana
Protein: FCLY (P57681)
Reaction and mechanism: an S-prenyl-L-cysteine + O2 + H2O = a prenal + L-cysteine + H2O2 (kinetics and catalytic mechanism, overview)
Natural substrates and products: S-(2E,6E)-farnesyl-L-cysteine + O2 + H2O -> (2E,6E)-farnesal + L-cysteine + H2O2 (the enzyme exhibits specificity for farnesyl-L-cysteine over geranylgeranyl-L-cysteine)
Substrates and products: S-(2E,6E)-farnesyl-L-cysteine + O2 + H2O -> (2E,6E)-farnesal + L-cysteine + H2O2 (the enzyme exhibits specificity for farnesyl-L-cysteine over geranylgeranyl-L-cysteine, mechanism of action of Arabidopsis FC lyase, its dependence on FAD and molecular oxygen, overview)
Cofactors: FAD (required for activity, FC lyase is a flavoprotein)
Inhibitors (-): diphenyl iodonium; no inhibition by geranylgeranyl-L-cysteine, benzylcysteine, citronellylcysteine, and nerylcysteine; N-acetyl-S-(2E,6E)-farnesyl-L-cysteine; S-(2E,6E)-farnesyl-L-cysteine (substrate inhibition); S-(2E,6E)-farnesyl-L-homocysteine; S-geranyl-L-cysteine
IC50: 0.05 mM for S-(2E,6E)-farnesyl-L-cysteine (recombinant enzyme, pH 7.5, 30°C); 0.124 mM for diphenyl iodonium (recombinant enzyme, pH 7.5, 30°C); 0.187 mM for S-(2E,6E)-farnesyl-L-homocysteine (recombinant enzyme, pH 7.5, 30°C); 0.194 mM for S-geranyl-L-cysteine (recombinant enzyme, pH 7.5, 30°C); 0.512 mM for N-acetyl-S-(2E,6E)-farnesyl-L-cysteine (recombinant enzyme, pH 7.5, 30°C)
KM: 0.045 mM for S-(2E,6E)-farnesyl-L-cysteine (pH 7.5, 30°C)
Function: malfunction (farnesyl-L-cysteine accumulates in fcly mutants, leading to competitive inhibition of isoprenylcysteine methyltransferase activity, which show enhanced response to abscisic acid reversable by isoprenylcysteine methyltransferase overexpression. The abscisic acid hypersensitive phenotype of fcly plants is the result of farnesyl-L-cysteine accumulation and inhibition of isoprenylcysteine methyltransferase); physiological function (the specific farnesylcysteine lyase is responsible for the oxidative metabolism of FC to farnesal and cysteine)
Localisation: membrane; microsome
Post-translational modification: glycoprotein (the FCLY gene possesses a predicted amino terminal signal sequence and four putative N-glycosylation sites)
Variants: To generate the fcly-1:ICMTox and fcly-2:ICMTox lines, fcly-1 and fcly-2 mutants of Arabidopsis thaliana are transformed with a recombinant binary vector pCL108 containing the CaMV 35S promoter and the AtSTE14B coding sequence. Agrobacterium tumefaciens strain GV3101/pMP90 and the floral dip method are used for plant transformation
Subunits: x * 67000, recombinant enzyme, SDS-PAGE, x * 55300, about, sequence calculation, x * 55000, deglycosylated recombinant enzyme, SDS-PAGE
Molecular weight: 55000 Da (x * 67000, recombinant enzyme, SDS-PAGE, x * 55300, about, sequence calculation, x * 55000, deglycosylated recombinant enzyme, SDS-PAGE); 55300 Da (x * 67000, recombinant enzyme, SDS-PAGE, x * 55300, about, sequence calculation, x * 55000, deglycosylated recombinant enzyme, SDS-PAGE); 67000 Da (x * 67000, recombinant enzyme, SDS-PAGE, x * 55300, about, sequence calculation, x * 55000, deglycosylated recombinant enzyme, SDS-PAGE)
pH optimum: 7.5 (assay at)
Temperature optimum: 30 °C (assay at)
Cloning: gene FCLY, functional expression in Spodoptera frugiperda Sf9 cells using the recombinant baculovirus transfection system.
Names used: farnesylcysteine lyase; FC lyase; FCLY

Crowell, D.N.; Huizinga, D.H.; Deem, A.K.; Trobaugh, C.; Denton, R.; Sen, S.E. Arabidopsis thaliana plants possess a specific farnesylcysteine lyase that is involved in detoxification and recycling of farnesylcysteine (2007), Plant J., 50, 839-847.
Organisms: Arabidopsis thaliana, Arabidopsis thaliana Col-0
Protein: FCLY (P57681) (gene FCLY) [Arabidopsis thaliana, Arabidopsis thaliana Col-0]
Natural substrates and products: S-(2E,6E)-farnesyl-L-cysteine + O2 + H2O -> (2E,6E)-farnesal + L-cysteine + H2O2 (the enzyme exhibits specificity for farnesyl-L-cysteine over geranylgeranyl-L-cysteine) [Arabidopsis thaliana, Arabidopsis thaliana Col-0]
Substrates and products: N-acetyl-S-(2E,6E)-farnesyl-L-cysteine + O2 + H2O -> (2E,6E)-farnesal + N-acetyl-L-cysteine + H2O2 (the enzyme exhibits specificity for farnesyl-L-cysteine over geranylgeranyl-L-cysteine) [Arabidopsis thaliana, Arabidopsis thaliana Col-0]
Function: malfunction (T-DNA insertions into the FCLY gene cause significant decreases in FC lyase activity and an enhanced response to abscisic acid in seed germination assays. The effects of FCLY mutations on abscisic acidsensitivity are even greater in the presence of exogenous S-(2E,6E)-farnesyl-L-cysteine) [Arabidopsis thaliana]; metabolism (the enzyme is involved in the salvage cycle for S-(2E,6E)-farnesyl diphosphate in plants, overview) [Arabidopsis thaliana]; physiological function (Arabidopsis FC lyase recognizes amide-linked S-(2E,6E)-farnesyl-L-cysteine and may have a role in deprenylation of farnesylated proteins) [Arabidopsis thaliana]
Localisation: membrane [Arabidopsis thaliana]
Source tissue: the enzyme is ubiquitously expressed in Arabidopsis tissues and organs [Arabidopsis thaliana]
Variants: T-DNA insertions mutants fcly-1 and fcly-2 plants exhibit reduced FCLY mRNA levels, as determined by semi-quantitative RT-PCR, and reduced FC lyase activity compared with Columbia (Col-0) and wild-type siblings. Significantly, germination of fcly-1 and fcly-2 seeds is inhibited by exogenous ABA at concentrations that did not affect wild-type Col-0 seeds [Arabidopsis thaliana]
pH optimum: 7.5 (assay at) [Arabidopsis thaliana]
Temperature optimum: 30 °C (assay at) [Arabidopsis thaliana]
Cloning: gene FCLY, encoded on chromosome 5, DNAS and amino acid sequence determination and analysis [Arabidopsis thaliana]
Names used: FC lyase [Arabidopsis thaliana]; FCLY [Arabidopsis thaliana]

Dashty, M.; Motazacker, M.M.; Levels, J.; de Vries, M.; Mahmoudi, M.; Peppelenbosch, M.P.; Rezaee, F. Proteome of human plasma very low-density lipoprotein and low-density lipoprotein exhibits a link with coagulation and lipid metabolism (2014), Thromb. Haemost., 111, 518-530 .
Organisms: Homo sapiens
Protein: PCYOX1 (Q9UHG3)
Substrates and products: an S-prenyl-L-cysteine + O2 + H2O -> a prenal + L-cysteine + H2O2
Function: metabolism (apart from transporting lipids through the body, the human plasma lipoproteins very low-density lipoprotein (VLDL) and low-density lipoprotein (LDL) are also thought to serve as a modality for intra-organismal protein transfer, shipping proteins with important roles in inflammation and thrombosis from the site of synthesis to effector locations. Prenylcysteine oxidase 1, like dermcidin, cathelicidin antimicrobial peptide, TFPI-1 and fibrinogen alpha chain, is associated with both VLDL and LDL in human plasma. Analysis of VLDL- and LDL-associated proteins, overview)
Localisation: extracellular
Source tissue: plasma
Names used: PCYOX; PCYOX1; prenylcysteine oxidase 1